Fatty acid metabolism in Felis catus (Cat) (Felis silvestris catus)

Class: Lipid metabolism

Member: Cytochrome P450 1A1, gene CYP1A1, UniProt Q5KQT7, EC 1.14.14.1, 4.2.1.152
  an alcohol + oxidized [NADPH--hemoprotein reductase] + H2O + H(+) => an organic molecule + reduced [NADPH--hemoprotein reductase] + O2 [RHEA:17149]
  estrone + reduced [NADPH--hemoprotein reductase] + O2 => 2-hydroxyestrone + oxidized [NADPH--hemoprotein reductase] + H2O + H(+) [RHEA:47208]
  estrone + reduced [NADPH--hemoprotein reductase] + O2 => 4-hydroxyestrone + oxidized [NADPH--hemoprotein reductase] + H2O + H(+) [RHEA:47292]
  estrone + reduced [NADPH--hemoprotein reductase] + O2 => 6alpha-hydroxyestrone + oxidized [NADPH--hemoprotein reductase] + H2O + H(+) [RHEA:47308]
  estrone + reduced [NADPH--hemoprotein reductase] + O2 => 15alpha-hydroxyestrone + oxidized [NADPH--hemoprotein reductase] + H2O + H(+) [RHEA:47312]
  estrone + reduced [NADPH--hemoprotein reductase] + O2 => 16alpha-hydroxyestrone + oxidized [NADPH--hemoprotein reductase] + H2O + H(+) [RHEA:47204]
  17beta-estradiol + reduced [NADPH--hemoprotein reductase] + O2 => 2-hydroxy-17beta-estradiol + oxidized [NADPH--hemoprotein reductase] + H2O + H(+) [RHEA:47212]
  17beta-estradiol + reduced [NADPH--hemoprotein reductase] + O2 => 4-hydroxy-17beta-estradiol + oxidized [NADPH--hemoprotein reductase] + H2O + H(+) [RHEA:47280]
  17beta-estradiol + reduced [NADPH--hemoprotein reductase] + O2 => 6alpha-hydroxy-17beta-estradiol + oxidized [NADPH--hemoprotein reductase] + H2O + H(+) [RHEA:47284]
  17beta-estradiol + reduced [NADPH--hemoprotein reductase] + O2 => 7alpha-hydroxy-17beta-estradiol + oxidized [NADPH--hemoprotein reductase] + H2O + H(+) [RHEA:47288]
  17beta-estradiol + reduced [NADPH--hemoprotein reductase] + O2 => 15alpha-hydroxy-17beta-estradiol + oxidized [NADPH--hemoprotein reductase] + H2O + H(+) [RHEA:47276]
  (5Z,8Z,11Z)-eicosatrienoate + reduced [NADPH--hemoprotein reductase] + O2 => 19-hydroxy-(5Z,8Z,11Z)-eicosatrienoate + oxidized [NADPH--hemoprotein reductase] + H2O + H(+) [RHEA:50076]
  (5Z,8Z,11Z,14Z)-eicosatetraenoate + reduced [NADPH--hemoprotein reductase] + O2 => 16-hydroxy-(5Z,8Z,11Z,14Z)-eicosatetraenoate + oxidized [NADPH--hemoprotein reductase] + H2O + H(+) [RHEA:49972]
  (5Z,8Z,11Z,14Z)-eicosatetraenoate + reduced [NADPH--hemoprotein reductase] + O2 => 17-hydroxy-(5Z,8Z,11Z,14Z)-eicosatetraenoate + oxidized [NADPH--hemoprotein reductase] + H2O + H(+) [RHEA:49968]
  (5Z,8Z,11Z,14Z)-eicosatetraenoate + reduced [NADPH--hemoprotein reductase] + O2 => 18-hydroxy-(5Z,8Z,11Z,14Z)-eicosatetraenoate + oxidized [NADPH--hemoprotein reductase] + H2O + H(+) [RHEA:39811]
  (5Z,8Z,11Z,14Z)-eicosatetraenoate + reduced [NADPH--hemoprotein reductase] + O2 => 19-hydroxy-(5Z,8Z,11Z,14Z)-eicosatetraenoate + oxidized [NADPH--hemoprotein reductase] + H2O + H(+) [RHEA:39759]
  (5Z,8Z,11Z,14Z,17Z)-eicosapentaenoate + reduced [NADPH--hemoprotein reductase] + O2 => 19-hydroxy-(5Z,8Z,11Z,14Z,17Z)-eicosapentaenoate + oxidized [NADPH--hemoprotein reductase] + H2O + H(+) [RHEA:39787]
  (5Z,8Z,11Z,14Z)-eicosatetraenoate + reduced [NADPH--hemoprotein reductase] + O2 => (8R,9S)-epoxy-(5Z,11Z,14Z)-eicosatrienoate + oxidized [NADPH--hemoprotein reductase] + H2O + H(+) [RHEA:49884]
  (5Z,8Z,11Z,14Z)-eicosatetraenoate + reduced [NADPH--hemoprotein reductase] + O2 => (11R,12S)-epoxy-(5Z,8Z,14Z)-eicosatrienoate + oxidized [NADPH--hemoprotein reductase] + H2O + H(+) [RHEA:49880]
  (5Z,8Z,11Z,14Z)-eicosatetraenoate + reduced [NADPH--hemoprotein reductase] + O2 => (14S,15R)-epoxy-(5Z,8Z,11Z)-eicosatrienoate + oxidized [NADPH--hemoprotein reductase] + H2O + H(+) [RHEA:49856]
  (5Z,8Z,11Z,14Z)-eicosatetraenoate + reduced [NADPH--hemoprotein reductase] + O2 => (14R,15S)-epoxy-(5Z,8Z,11Z)-eicosatrienoate + oxidized [NADPH--hemoprotein reductase] + H2O + H(+) [RHEA:49860]
  (5Z,8Z,11Z,14Z,17Z)-eicosapentaenoate + reduced [NADPH--hemoprotein reductase] + O2 => (17R,18S)-epoxy-(5Z,8Z,11Z,14Z)-eicosatetraenoate + oxidized [NADPH--hemoprotein reductase] + H2O + H(+) [RHEA:39779]
  (4Z,7Z,10Z,13Z,16Z,19Z)-docosahexaenoate + reduced [NADPH--hemoprotein reductase] + O2 => (19S,20R)-epoxy-(4Z,7Z,10Z,13Z,16Z)-docosapentaenoate + oxidized [NADPH--hemoprotein reductase] + H2O + H(+) [RHEA:52124]
  (4Z,7Z,10Z,13Z,16Z,19Z)-docosahexaenoate + reduced [NADPH--hemoprotein reductase] + O2 => (19R,20S)-epoxy-(4Z,7Z,10Z,13Z,16Z)-docosapentaenoate + oxidized [NADPH--hemoprotein reductase] + H2O + H(+) [RHEA:52120]
  all-trans-retinol + reduced [NADPH--hemoprotein reductase] + O2 => all-trans-retinal + oxidized [NADPH--hemoprotein reductase] + 2 H2O + H(+) [RHEA:42092]
  all-trans-retinal + reduced [NADPH--hemoprotein reductase] + O2 => all-trans-retinoate + oxidized [NADPH--hemoprotein reductase] + H2O + 2 H(+) [RHEA:42088]
  (13S)-hydroperoxy-(9Z,11E)-octadecadienoate => 13-oxo-(9Z,11E)-octadecadienoate + H2O [RHEA:48716]
  (12S)-hydroperoxy-(5Z,8Z,10E,14Z)-eicosatetraenoate => 12-oxo-(5Z,8Z,10E,14Z)-eicosatetraenoate + H2O [RHEA:37947]
  (15S)-hydroperoxy-(5Z,8Z,11Z,13E)-eicosatetraenoate => 15-oxo-(5Z,8Z,11Z,13E)-eicosatetraenoate + H2O [RHEA:48636]
  (5S)-hydroperoxy-(6E,8Z,11Z,14Z)-eicosatetraenoate => 5-oxo-(6E,8Z,11Z,14Z)-eicosatetraenoate + H2O [RHEA:48632]
  Cofactors: heme
  Location: Endoplasmic reticulum membrane; Peripheral membrane protein. Mitochondrion inner membrane; Peripheral membrane protein. Microsome membrane; Peripheral membrane protein. Cytoplasm
  Evidence for the pathway: by similarity
